# Gamma-glutamyl-gamma-aminobutyraldehyde dehydrogenase (puuC, PA5312); also called Gamma-Glu-gamma-aminobutyraldehyde dehydrogenase

Organism: Pseudomonas aeruginosa PAO1
General function: Involved in oxidoreductase activity
Specific function: Involved in the breakdown of putrescine. Was previously shown to have a weak but measurable ALDH enzyme activity that prefers NADP over NAD as coenzyme

## Reactions
gamma-Glutamyl-gamma-butyraldehyde + NADP + Water => gamma-glutamyl-gamma-aminobutyrate + NADPH + 2 Hydrogen ion
3-hydroxypropionaldehyde + NAD + Water => Hydrogen ion + 3-Hydroxypropanoate + NADH
Aldehyde + NAD(P)(+) + Water => a carboxylate + NAD(P)H

## Pathways
Arginine and proline metabolism (pae00330)

## Metabolites
4-(Glutamylamino) butanoate; 4-(γ-glutamylamino)butanal; Acetaldehyde; Acetic acid; Aldehyde; gamma-Glutamyl-gamma-butyraldehyde; Hydrogen ion; NAD; NADH; NADP; NADPH; Water

## Gene Ontology
Function: catalytic activity; oxidoreductase activity
Process: metabolic process; oxidation reduction